Pathway: polypeptide chain elongation
Organism: Streptococcus pneumoniae serotype 2 (strain D39 / NCTC 7466)

Class: Protein biosynthesis

Member: Elongation factor P, gene efp (SPD_0395), UniProt Q04M43
  Location: Cytoplasm
  Function: Involved in peptide bond synthesis. Stimulates efficient translation and peptide-bond synthesis on native or reconstituted 70S ribosomes in vitro. Probably functions indirectly by altering the affinity of the ribosome for aminoacyl-tRNA, thus increasing their reactivity as acceptors for peptidyl transferase.
  Evidence for the pathway: by sequence model
